Methyl and acetyl transfer pathways
Oncometabolites: tailoring our genes. Stefan Nowicki, et al. FEBS J. 2015 Aug;282(15):2796-2805. PMC4676302, F1

Methyl and acetyl transfer pathways. The blue pathway depicts one‐carbon metabolism and its generation of SAM, which provides a methyl group for histone and DNA methylation. Imported folate is reduced to tetrahydrofolate (THF) and subsequently methylated to mTHF by the conversion of serine to glycine and the glycine cleavage system. The folate cycle is coupled to the methionine cycle by mTHF, donating a carbon to homocysteine, converting it to methionine. Adenylation of methionine produces SAM, which acts as a cosubstrate for DNMT and HMT, allowing transfer of its methyl group to DNA and histone tails respectively. The red pathway depicts acetyl transfer from acetyl‐coenzyme A. Acetyl‐coenzyme A, which is derived from pyruvate, links glycolysis to the TCA cycle, but is confined to the mitochondria. In the cytoplasm and nucleus, acetyl‐coenzyme A has to be derived by two alternative methods: first by ACLY, which utilizes citrate from the mitochondrial TCA cycle, and second by ACSS2, which ligates acetate to CoA. Acetyl‐coenzyme A can then be utilized as a cosubstrate by HAT, allowing transfer of the acetyl group to lysines on histone tails. 3‐PG, 3‐phosphoglyceric acid; SAH, S‐adenosylhomocysteine.
